Reaction: NADP+ + 5beta-Androstane-17beta-ol-3-one <-> H+ + NADPH + 5beta-Androstane-3,17-dione (SABIO-RK)
MetaNetX Reaction: MNXR130670

Cavia porcellus: alcohol dehydrogenase (NADP+) (EC 1.1.1.2). Source: Dihydrodiol dehydrogenases in guinea pig liver (PMID 3535806).
  NADP+ + 5beta-Androstane-17beta-ol-3-one => 5beta-Androstane-3,17-dione + H+ + NADPH; tissue liver; rate law Michaelis-Menten; pH 10.5, 25 °C; concentration(NADP+) 0.00025 M, Km(5beta-Androstane-17beta-ol-3-one) 7e-06 M, Vmax 6.533e-05 katal g^-1, concentration(5beta-Androstane-17beta-ol-3-one) 0 to 5e-05 M
  5beta-Androstane-17beta-ol-3-one + NADP+ => NADPH + 5beta-Androstane-3,17-dione + H+; tissue liver; rate law Michaelis-Menten; pH 10.5, 25 °C; concentration(5beta-Androstane-17beta-ol-3-one) 0 to 5e-05 M, Km(5beta-Androstane-17beta-ol-3-one) 1e-05 M, concentration(NADP+) 0.00025 M, Vmax 4.283e-05 katal g^-1
  NADP+ + 5beta-Androstane-17beta-ol-3-one => 5beta-Androstane-3,17-dione + H+ + NADPH; tissue liver; rate law Michaelis-Menten; pH 10.5, 25 °C; Km(5beta-Androstane-17beta-ol-3-one) 6e-06 M, concentration(NADP+) 0.00025 M, concentration(5beta-Androstane-17beta-ol-3-one) 0 to 5e-05 M, Vmax 8.25e-05 katal g^-1
  5beta-Androstane-17beta-ol-3-one + NADP+ => H+ + 5beta-Androstane-3,17-dione + NADPH; tissue liver; rate law Michaelis-Menten; pH 10.5, 25 °C; Vmax 6.117e-05 katal g^-1, concentration(NADP+) 0.00025 M, concentration(5beta-Androstane-17beta-ol-3-one) 0 to 5e-05 M, Km(5beta-Androstane-17beta-ol-3-one) 6e-06 M
  NADP+ + 5beta-Androstane-17beta-ol-3-one => 5beta-Androstane-3,17-dione + NADPH + H+; tissue liver; rate law Michaelis-Menten; pH 10.5, 25 °C; concentration(5beta-Androstane-17beta-ol-3-one) 0 to 5e-05 M, Vmax 3.65e-05 katal g^-1, Km(5beta-Androstane-17beta-ol-3-one) 5e-06 M, concentration(NADP+) 0.00025 M
  NADP+ + 5beta-Androstane-17beta-ol-3-one => 5beta-Androstane-3,17-dione + NADPH + H+; tissue liver; rate law Michaelis-Menten; pH 10.5, 25 °C; Km(5beta-Androstane-17beta-ol-3-one) 3.5e-05 M, concentration(NADP+) 0.00025 M, Vmax 3e-06 katal g^-1, concentration(5beta-Androstane-17beta-ol-3-one) 0 to 5e-05 M
  NADP+ + 5beta-Androstane-17beta-ol-3-one => 5beta-Androstane-3,17-dione + NADPH + H+; tissue liver; rate law Michaelis-Menten; pH 10.5, 25 °C; concentration(5beta-Androstane-17beta-ol-3-one) 0 to 5e-05 M, Km(5beta-Androstane-17beta-ol-3-one) 1.4e-05 M, concentration(NADP+) 0.00025 M, Vmax 6e-06 katal g^-1
Oryctolagus cuniculus: carbonyl reductase (NADPH) (EC 1.1.1.184).
  NADP+ + 5beta-Androstane-17beta-ol-3-one => H+ + 5beta-Androstane-3,17-dione + NADPH; rate law Michaelis-Menten; pH 10, 25 °C; concentration(5beta-Androstane-17beta-ol-3-one) 0 to 0.001 M, Km(5beta-Androstane-17beta-ol-3-one) 0.00017 M, Vmax 2.5e-06 mol s^-1 g^-1, concentration(NADP+) 0.00016 M
Rattus norvegicus: estradiol 17beta-dehydrogenase (EC 1.1.1.62), Akr1c1 (Q3MHS3). Source: Molecular cloning of a novel type of rat cytoplasmic 17beta-hydroxysteroid dehydrogenase distinct from the type 5 isozyme (PMID 16788056).
  5beta-Androstane-17beta-ol-3-one + NADP+ => NADPH + 5beta-Androstane-3,17-dione + H+; tissue liver; rate law Michaelis-Menten; recombinant; pH 7.4, 25 °C; concentration(NADP+) 0.001 M, Km(5beta-Androstane-17beta-ol-3-one) 3.1e-05 M, kcat/Km(5beta-Androstane-17beta-ol-3-one) 1.183e+04 M^-1 s^-1, kcat 0.3667 s^-1
  H+ + 5beta-Androstane-3,17-dione + NADPH => NADP+ + 5beta-Androstane-17beta-ol-3-one; tissue liver; rate law Michaelis-Menten; recombinant; pH 7.4, 25 °C; kcat 0.02667 s^-1, kcat/Km(5beta-Androstane-3,17-dione) 4167 M^-1 s^-1, Km(5beta-Androstane-3,17-dione) 6.2e-06 M, concentration(NADPH) 0.0001 M